# ACIN1
Type: protein
Organism: Homo sapiens
Identifier: Q9UKV3
Protein name: Apoptotic chromatin condensation inducer in the nucleus

Curated causal relations that act on it:
1. CASP3 (Caspase-3) up-regulates ACIN1 by cleavage.
  Evidence (PMID 10490026; Homo sapiens): Induces apoptotic chromatin condensation after activation by casp3
2. Caspase 3 complex (complex: CASP3) up-regulates ACIN1 by cleavage.
  Evidence (PMID 10490026; Homo sapiens): Induces apoptotic chromatin condensation after activation by casp3
3. SRPK2 (SRSF protein kinase 2) up-regulates ACIN1 by phosphorylation at Ser1180 (GPRSRSRsRDRRRKE).
  Evidence (PMID 18559500; Homo sapiens, leukemia cell): Here, we show that srpk2 binds and phosphorylates acinus, an sr protein essential for rna splicing, and redistributes it from the nuclear speckles to the nucleoplasm, resulting in cyclin a1 but not a2 up-regulation. Acinus s422d, an srpk2 phosphorylation mimetic, enhances cyclin a1 transcription, whereas acinus s422a, an unphosphorylatable mutant, blocks the stimulatory effect of srpk2